# Isothipendyl hydrochloride (JAN)
KEGG drug D01143
Also called: Andantol (TN)

Properties
Formula: C16H19N3S. HCl
Exact mass: 321.1066
Mol weight: 321.8681

Efficacy
Antiallergic, H1 receptor antagonist

Targets
HRH1

Pathways of the targets
Calcium signaling pathway (hsa04020)
Neuroactive ligand-receptor interaction (hsa04080)

Interactions
Drug interaction

Class
Anti-allergic agent
DG01557  Histamine receptor antagonist
DG01482  Histamine receptor H1 antagonist

Classification
Anatomical Therapeutic Chemical (ATC) classification > D DERMATOLOGICALS > D04 ANTIPRURITICS, INCL. ANTIHISTAMINES, ANESTHETICS, ETC. > D04A ANTIPRURITICS, INCL. ANTIHISTAMINES, ANESTHETICS, ETC. > D04AA Antihistamines for topical use > D04AA22 Isothipendyl
Anatomical Therapeutic Chemical (ATC) classification > R RESPIRATORY SYSTEM > R06 ANTIHISTAMINES FOR SYSTEMIC USE > R06A ANTIHISTAMINES FOR SYSTEMIC USE > R06AD Phenothiazine derivatives > R06AD09 Isothipendyl
Classification of Japanese OTC drugs > Agents for otolaryngologic use > 69 Oral medicine for nasal inflammation
Risk category of Japanese OTC drugs > Second-class OTC drugs > Inorganic and organic chemicals > Isothipendyl
Risk category of Japanese OTC drugs > Third-class OTC drugs > Inorganic and organic chemicals > Isothipendyl
Drug groups > Anti-allergic agent > DG01557  Histamine receptor antagonist > DG01482  Histamine receptor H1 antagonist > DG00389  Isothipendyl
Target-based classification of drugs > G Protein-coupled receptors > Rhodopsin family > Histamine > HRH1
Rx-to-OTC switch list in Japan [br08314.html]

Comment
Phenothiazine derivative
ATC code: D04AA22 R06AD09
Chemical structure group: DG00389

Cross-references
CAS: 1225-60-1
PubChem: 7848206
ChEBI: 31734
LigandBox: D01143
NIKKAJI: J349.700C
